p38MAPK cascade (GO:0038066)
Organism: Schizosaccharomyces pombe
Type: Gene Ontology causal activity model
Gene products: cdc13, cdc2, cdc25, crm1, mak2, mak3, mcs4, mpr1, ptc1, ptc3, ptc4, pyp1, pyp2, rad24, srk1, sty1, win1, wis1, wis4

Activities:
1. nuclear export signal receptor activity, enabled by crm1 [experimental: PMID 10233152]
   input: sty1
   occurs in: nucleus [PMID 2647765]
   part of: protein export from nucleus [PMID 10233152]
   indirectly negatively regulates (-) step 8 (sty1 MAP kinase activity) [experimental: PMID 10233152]
   is constitutively upstream of step 20 (sty1 MAP kinase activity) [experimental: PMID 10233152]
2. phosphorelay sensor kinase activity, enabled by mak2 [direct assay, experimental: PMID 17559414, PMID 20919928]
   occurs in: cytosol [PMID 11179424, PMID 20919928]
   part of: positive regulation of p38MAPK cascade [PMID 11179424, PMID 20919928]
   directly positively regulates (+) step 17 (mpr1 histidine phosphotransfer kinase activity) [direct assay, experimental: PMID 17559414, PMID 20919928]; step 3 (mcs4 phosphorelay response regulator activity) [direct assay, experimental: PMID 17559414, PMID 20919928]
3. phosphorelay response regulator activity, enabled by mcs4 [physical interaction: PMID 17559414]
   occurs in: cytosol [PMID 16823372, PMID 20919928]
   part of: positive regulation of p38MAPK cascade [PMID 10749922, PMID 11179424, PMID 16087744, PMID 18406331, PMID 23389634, PMID 9136929]
   directly positively regulates (+) step 5 (wis4 MAP kinase kinase kinase activity) [physical interaction: PMID 17559414]; step 4 (win1 MAP kinase kinase kinase activity) [physical interaction: PMID 17559414]
4. MAP kinase kinase kinase activity, enabled by win1 [direct assay: PMID 9693384]
   occurs in: cytoplasm [GO_REF:0000002]
   part of: p38MAPK cascade [PMID 16087744, PMID 23389634, PMID 9321395, PMID 9450957, PMID 9693384]
   directly positively regulates (+) step 6 (wis1 MAP kinase kinase activity) [direct assay: PMID 9693384]
5. MAP kinase kinase kinase activity, enabled by wis4 [direct assay: PMID 9718372]
   occurs in: cytosol [PMID 16823372]
   part of: p38MAPK cascade [PMID 16087744, PMID 23389634, PMID 9136929, PMID 9321395, PMID 9450957, PMID 9718372]
   directly positively regulates (+) step 6 (wis1 MAP kinase kinase activity) [direct assay: PMID 9718372]
6. MAP kinase kinase activity, enabled by wis1 [direct assay, experimental, mutant phenotype: PMID 10398679, PMID 12181336, PMID 7501024, PMID 7657164, PMID 9321395, PMID 9585506, PMID 9693384, PMID 9718372]
   occurs in: cytosol [PMID 16823372]
   part of: p38MAPK cascade [GO_REF:0000033, PMID 10398679, PMID 10749922, PMID 23389634, PMID 7501024, PMID 7657164, PMID 8649397, PMID 8824588, PMID 9693384, PMID 9718372]
   directly positively regulates (+) step 8 (sty1 MAP kinase activity) [direct assay, experimental, mutant phenotype: PMID 10398679, PMID 12181336, PMID 7501024, PMID 7657164, PMID 9321395, PMID 9585506, PMID 9693384, PMID 9718372]
   is constitutively upstream of step 7 (protein nuclear import signal receptor activity) [direct assay, experimental, mutant phenotype: PMID 10398679, PMID 12181336, PMID 7501024, PMID 7657164, PMID 9321395, PMID 9585506, PMID 9693384, PMID 9718372]
7. nuclear import signal receptor activity, enabled by protein
   occurs in: cytosol
   part of: NLS-bearing protein import into nucleus
   is constitutively upstream of step 8 (sty1 MAP kinase activity)
8. MAP kinase activity, enabled by sty1 [direct assay, experimental: PMID 10398679, PMID 11886858, PMID 12080074, PMID 12135491, PMID 14633985, PMID 18272791, PMID 22144909, PMID 28924043, PMID 31911490, PMID 7501024, PMID 8824587, PMID 8824588, PMID 9136929, PMID 9188094, PMID 9251044, PMID 9450957]
   occurs in: nucleus [PMID 10233152, PMID 12181336, PMID 16141205, PMID 16823372, PMID 19672306, PMID 33225241, PMID 36174923, PMID 9585506]
   part of: p38MAPK cascade (part of negative regulation of G2/M transition of mitotic cell cycle (part of cellular response to oxidative stress)) [PMID 10398679]
   directly positively regulates (+) step 9 (srk1 protein serine/threonine kinase activity) [direct assay, experimental: PMID 10398679, PMID 11886858, PMID 12080074, PMID 12135491, PMID 14633985, PMID 18272791, PMID 22144909, PMID 28924043, PMID 31911490, PMID 7501024, PMID 8824587, PMID 8824588, PMID 9136929, PMID 9188094, PMID 9251044, PMID 9450957]
9. protein serine/threonine kinase activity, enabled by srk1 [direct assay, evidence: GO_REF:0000003, PMID 15629716, PMID 18272791]
   occurs in: nucleus [PMID 12080074]
   part of: negative regulation of G2/M transition of mitotic cell cycle (part of cellular response to oxidative stress) [PMID 15629716, PMID 18272791]
   directly negatively regulates (-) step 11 (cdc25 protein tyrosine phosphatase activity) [direct assay, evidence: GO_REF:0000003, PMID 15629716, PMID 18272791]
   indirectly negatively regulates (-) step 12 (cytoplasmic cyclin-dependent protein kinase holoenzyme complex cyclin-dependent protein serine/threonine kinase activity) [direct assay, evidence: GO_REF:0000003, PMID 15629716, PMID 18272791]
   provides input for step 10 (rad24 protein sequestering activity) [direct assay, evidence: GO_REF:0000003, PMID 15629716, PMID 18272791]
10. protein sequestering activity, enabled by rad24 [physical interaction: PMID 15629716]
   input: cdc25
   occurs in: cytosol [PMID 16823372]
   directly negatively regulates (-) step 11 (cdc25 protein tyrosine phosphatase activity) [physical interaction: PMID 15629716]
11. protein tyrosine phosphatase activity, enabled by cdc25 [direct assay, mutant phenotype: PMID 1464318, PMID 1703321, PMID 1756737, PMID 1819507, PMID 9042863]
   occurs in: nucleus [PMID 1500423, PMID 15629716, PMID 18272791]
   part of: positive regulation of G2/M transition of mitotic cell cycle [PMID 1703321]
   directly positively regulates (+) step 12 (cytoplasmic cyclin-dependent protein kinase holoenzyme complex cyclin-dependent protein serine/threonine kinase activity) [direct assay, mutant phenotype: PMID 1464318, PMID 1703321, PMID 1756737, PMID 1819507, PMID 9042863]
12. cyclin-dependent protein serine/threonine kinase activity, enabled by cytoplasmic cyclin-dependent protein kinase holoenzyme complex (made of cdc13, cdc2) [curator inference: GO_REF:0000111]
   occurs in: nucleus [GO_REF:0000111]
   part of: G2/M transition of mitotic cell cycle [GO_REF:0000111]
13. MAP kinase phosphatase activity, enabled by ptc4 [experimental: PMID 22139357]
   occurs in: cytoplasm [PMID 16823372]
   part of: negative regulation of p38MAPK cascade [PMID 22139357]
   directly negatively regulates (-) step 20 (sty1 MAP kinase activity)
14. MAP kinase tyrosine phosphatase activity, enabled by pyp1 [direct assay, mutant phenotype: PMID 10398679, PMID 7501024]
   occurs in: cytoplasm [PMID 10233152]
   part of: negative regulation of p38MAPK cascade [PMID 10398679, PMID 16087744]
   directly negatively regulates (-) step 20 (sty1 MAP kinase activity) [direct assay, mutant phenotype: PMID 10398679, PMID 7501024]
15. MAP kinase tyrosine phosphatase activity, enabled by pyp2 [direct assay, mutant phenotype: PMID 7657164, PMID 8649397]
   occurs in: cytoplasm [PMID 10233152]
   part of: negative regulation of p38MAPK cascade [PMID 7657164, PMID 8649397]
   directly negatively regulates (-) step 20 (sty1 MAP kinase activity) [direct assay, mutant phenotype: PMID 7657164, PMID 8649397]
16. phosphorelay sensor kinase activity, enabled by mak3 [experimental, genetic interaction: PMID 11758939, PMID 20919928]
   occurs in: cytosol [PMID 16823372]
   part of: positive regulation of p38MAPK cascade [PMID 11179424, PMID 11758939, PMID 20919928]
   directly positively regulates (+) step 17 (mpr1 histidine phosphotransfer kinase activity) [experimental, genetic interaction: PMID 11758939, PMID 20919928]
17. histidine phosphotransfer kinase activity, enabled by mpr1 [direct assay, mutant phenotype: PMID 10749922, PMID 10940030, PMID 17559414]
   occurs in: cytosol [PMID 20919928]
   part of: positive regulation of p38MAPK cascade [PMID 10749922, PMID 18406331]
18. MAP kinase serine/threonine phosphatase activity, enabled by ptc1 [direct assay: PMID 10398679, PMID 8196617]
   occurs in: cytosol [PMID 16823372]
   part of: negative regulation of p38MAPK cascade [PMID 10398679]
   directly negatively regulates (-) step 20 (sty1 MAP kinase activity) [direct assay: PMID 10398679, PMID 8196617]
19. MAP kinase serine/threonine phosphatase activity, enabled by ptc3 [direct assay: PMID 10398679]
   occurs in: cytosol [PMID 16823372]
   part of: negative regulation of p38MAPK cascade [PMID 10398679]
   directly negatively regulates (-) step 20 (sty1 MAP kinase activity) [direct assay: PMID 10398679]
20. MAP kinase activity, enabled by sty1 [direct assay: PMID 12080074, PMID 18272791, PMID 9251044]
   occurs in: cytosol [PMID 16823372]
   part of: p38MAPK cascade [PMID 10398679]